# UDP-3-O-[3-hydroxymyristoyl] N-acetylglucosamine deacetylase (lpxC, b0096, UniProt P0A725); also called Protein envA, UDP-3-O-acyl-GlcNAc deacetylase

Organism: Escherichia coli K-12 MG1655
EC: 3.5.1.108
Location: Cytoplasmic
General function: Involved in UDP-3-O-[3-hydroxymyristoyl] N-acetylglucosamine deacetylase activity
Specific function: The key enzyme in the biosynthesis of lipid A, a phosphorylated glycolipid that anchors the lipopolysaccharide to the outer membrane of the cell. Degraded by FtsH; when the activity of FtsH is reduced too much lipid A and not enough phospholipids are made (both pathways use the same precursor), which is lethal

## Metabolites
Acetic acid; UDP-3-O-(3-Hydroxymyristoyl)-N-acetylglucosamine; UDP-3-O-(3-Hydroxytetradecanoyl)-D-glucosamine; UDP-3-O-[(3R)-3-hydroxymyristoyl]-N-acetyl-α-D-glucosamine; Water

## Gene Ontology
Function: catalytic activity; hydrolase activity; hydrolase activity, acting on carbon-nitrogen (but not peptide) bonds; hydrolase activity, acting on carbon-nitrogen (but not peptide) bonds, in linear amides; UDP-3-O-[3-hydroxymyristoyl] N-acetylglucosamine deacetylase activity
Process: lipid A biosynthetic process; metabolic process; organophosphate metabolic process; phospholipid biosynthetic process; phospholipid metabolic process

## References
PMID 2824434, PMID 9278503, PMID 16738553, PMID 8752330, PMID 10048027, PMID 3000876, PMID 1630901